Fatty acid biosynthesis in Sulfurimonas denitrificans (strain ATCC 33889 / DSM 1251) (Thiomicrospira denitrificans (strain ATCC 33889 / DSM 1251))

Class: Lipid metabolism

Member: Beta-ketoacyl-[acyl-carrier-protein] synthase III, gene fabH (Suden_1771), UniProt Q30PN6, EC 2.3.1.180
  malonyl-[ACP] + acetyl-CoA + H(+) = 3-oxobutanoyl-[ACP] + CO2 + CoA [RHEA:12080]
  Location: Cytoplasm
  Evidence for the pathway: by sequence model
